Purine Alkaloid Biosynthesis (MetaCyc pathway class)

ModelSEED biochemistry holds 12 reactions in this class.

Broader classes: Alkaloid Biosynthesis; Nitrogen-Containing Secondary Compound Biosynthesis; Secondary Metabolite Biosynthesis

Narrower classes: Caffeine Biosynthesis

Pathways whose reactions all fall in this class (4):
- caffeine biosynthesis I (7 reactions)
- caffeine biosynthesis II (via paraxanthine) (7 reactions)
- theobromine biosynthesis I (6 reactions)
- theobromine biosynthesis II (via xanthine) (3 reactions)